7'-O-Demethylcephaeline
KEGG compound C21584

Properties
Formula: C27H36N2O4
Exact mass: 452.2675
Mol weight: 452.58

Reactions
Protoemetine + Dopamine <=> 7'-O-Demethylcephaeline + H2O (R11684)
7'-O-Demethylcephaeline + S-Adenosyl-L-methionine <=> Cephaeline + S-Adenosyl-L-homocysteine (R11685, EC 2.1.1.395, 2.1.1.-)

Pathways
Isoquinoline alkaloid biosynthesis (map00950)
Biosynthesis of secondary metabolites (map01110)

Cross-references
PubChem: 340125645
